SynGO synapse annotation of Slc30a1
Organism: Rattus norvegicus
Type: Gene Ontology causal activity model
Rationale: Results Section: "ZnT1 concentrates at the postsynaptic density" -Literal: "Particle distribution along the axis perpendicular to the synaptic junction revealed a main peak on the cytoplasmic side of the postsynaptic membrane (7.1 ± 0.8 nm from the membrane; n = 339 particles and 132 synapses) (Figure 2F)." "The results indicate that ZnT1 concentrates in the postsynaptic membrane of hippocampal synapses,...." 13/2/2018 Pim - Based on the known transmembrane topology of the protein, the "integral component of ... membrane" term was chosen.. Experimental description: Fig.1: Seems to be performed in mice: "BALB/c mice (2 month-old) were anesthesized and perfused ... Hippocampi were collected from postnatal day 1 pups..." Fig.2+3: Materials and Methods Section: "Post-embedding immunoelectron microscopy" -Literal:"For acrylic embedding, brains from two Wistar rats (250- 300 g) were perfused with 4% formaldehyde..."

Annotated activities:
1. activity of Slc30a1 [cell fractionation, confocal microscopy, electron microscopy, immunodetection assay, qualitative western immunoblotting: PMID 24602382]
   occurs in: postsynaptic density membrane (part of Schaffer collateral - CA1 synapse) [PMID 24602382]

Gene products: Slc30a1